Type: complex
Organism: Homo sapiens

Curated causal relations that act on it:
- LTN1 (E3 ubiquitin-protein ligase listerin) is a component of [this complex].
  Evidence (PMID 28528489): The ribosome-bound quality control (RQC) complex is a multi-protein complex conserved throughout eukaryotes and composed of the E3 ubiquitin ligase Ltn1/Listerin, the ATPase Cdc48/p97 with its co-factors Ufd1/UFD1L and Npl4/NPLOC4, as well as the factors Rqc1/TCF25 and Rqc2/NEMF (Fig. 1).
- NEMF (Ribosome quality control complex subunit NEMF) is a component of [this complex].
  Evidence (PMID 28528489): The ribosome-bound quality control (RQC) complex is a multi-protein complex conserved throughout eukaryotes and composed of the E3 ubiquitin ligase Ltn1/Listerin, the ATPase Cdc48/p97 with its co-factors Ufd1/UFD1L and Npl4/NPLOC4, as well as the factors Rqc1/TCF25 and Rqc2/NEMF (Fig. 1).
- NPLOC4 (Nuclear protein localization protein 4 homolog) is a component of [this complex].
  Evidence (PMID 28528489): The ribosome-bound quality control (RQC) complex is a multi-protein complex conserved throughout eukaryotes and composed of the E3 ubiquitin ligase Ltn1/Listerin, the ATPase Cdc48/p97 with its co-factors Ufd1/UFD1L and Npl4/NPLOC4, as well as the factors Rqc1/TCF25 and Rqc2/NEMF (Fig. 1).
- TCF25 (Ribosome quality control complex subunit TCF25) is a component of [this complex].
  Evidence (PMID 28528489): The ribosome-bound quality control (RQC) complex is a multi-protein complex conserved throughout eukaryotes and composed of the E3 ubiquitin ligase Ltn1/Listerin, the ATPase Cdc48/p97 with its co-factors Ufd1/UFD1L and Npl4/NPLOC4, as well as the factors Rqc1/TCF25 and Rqc2/NEMF (Fig. 1).
- UFD1 (Ubiquitin recognition factor in ER-associated degradation protein 1) is a component of [this complex].
  Evidence (PMID 28528489): The ribosome-bound quality control (RQC) complex is a multi-protein complex conserved throughout eukaryotes and composed of the E3 ubiquitin ligase Ltn1/Listerin, the ATPase Cdc48/p97 with its co-factors Ufd1/UFD1L and Npl4/NPLOC4, as well as the factors Rqc1/TCF25 and Rqc2/NEMF (Fig. 1).
- VCP (Transitional endoplasmic reticulum ATPase) is a component of [this complex].
  Evidence (PMID 28528489): The ribosome-bound quality control (RQC) complex is a multi-protein complex conserved throughout eukaryotes and composed of the E3 ubiquitin ligase Ltn1/Listerin, the ATPase Cdc48/p97 with its co-factors Ufd1/UFD1L and Npl4/NPLOC4, as well as the factors Rqc1/TCF25 and Rqc2/NEMF (Fig. 1).

Regulated entity: RQC complex
Identifier: SIGNOR-C559
Members: LTN1, NEMF, VCP, NPLOC4, TCF25, UFD1